Organism: Homo sapiens
Source: CORUM
Cell line: HEK293T cells
Purification: coimmunoprecipitation
Reference: PMID 19699797

Subunits (2):
- RTN4 (reticulon 4): Reticulon-4
- GPR50 (G protein-coupled receptor 50): Melatonin-related receptor

Complex: GPR50-RTN4A complex
In contrast to neuronal NOGO-A overexpression, overexpression of GPR50 increased neurite length and filopodia- and lamellipodia-like structures in differentiated Neuroscreen-1 cells (PMID: 19699797). RTN4 (NOGO) is alternatively spliced, the splice variant in this complex is RTN4A (NOGO-A).
Synonyms: GPR50-NOGO-A complex
Functions: G protein-coupled receptor signaling pathway; neuron projection development
Disease: GPR50 was discovered as a candidate gene for psychiatric illness and lipid metabolism (PMID: 19699797).
